CDC14 phosphatases
Organism: Homo sapiens
Source: HGNC, mainclass

Members (4):
CDC14A, CDC14B, CDKN3, PTPDC1